RHEA:80027: n D-ornithine + n ATP + H2O = N(5)-(D-ornithyl)-[N(5)-(D-ornithyl)]n-1 + n AMP + n diphosphate + n H(+)

Left side:
- n x D-ornithine [D-ornithinium(1+)]: CHEBI:57668; formula C5H13N2O2, charge 1; SMILES [NH3+]CCC[C@@H]([NH3+])C(=O)[O-]
- n x ATP [ATP(4−)]: CHEBI:30616; formula C10H12N5O13P3, charge -4; SMILES Nc1ncnc2c1ncn2[C@@H]1O[C@H](COP(=O)([O-])OP(=O)([O-])OP(=O)([O-])[O-])[C@@H](O)[C@H]1O
- H2O [water]: CHEBI:15377; formula H2O, charge 0; SMILES O
Right side:
- N(5)-(D-ornithyl)-[N(5)-(D-ornithyl)]n-1: POLYMER:19352; formula C5H13N2O2(C5H11N2O)n-1, charge (1)(1)n-1; polymer of CHEBI:231430
- n x AMP [adenosine 5'-monophosphate(2−)]: CHEBI:456215; formula C10H12N5O7P, charge -2; SMILES Nc1ncnc2c1ncn2[C@@H]1O[C@H](COP(=O)([O-])[O-])[C@@H](O)[C@H]1O
- n x diphosphate [diphosphate(3−)]: CHEBI:33019; formula HO7P2, charge -3; SMILES O=P([O-])([O-])OP(=O)([O-])O
- n x H(+) [hydron]: CHEBI:15378; formula H, charge 1; SMILES [H+]
Status: approved, chemically balanced.

Enzymes curated in Swiss-Prot (1 proteins, 1 organisms):
- Acinetobacter baumannii (strain AB307-0294): posA, Delta-poly-L-ornithine synthetase (A0A5K6CNB8; physiological direction left-to-right; curator inference; PMID:37752201)

Literature: PMID:37752201
